Possible Homo sapiens genes, matched automatically to the figure's text: ADO, ABO, FUT2, GALT

Caption: A schematic illustration of the glycogenes involved in the terminal modification processing steps leading to blood group and Lewis antigen structures on (A) Type I and (B) Type II LacNAc cores. Pathway is annotated as in . “Highly regulated” glycogenes are denoted with an asterisk (*).
Paper: Insights into MiRNA Regulation of the Human Glycome. Brian T. Kasper, et al. Biochem Biophys Res Commun. ;445(4):774-779. PMC4015186, F4
Pathway figure: Insights into MiRNA Regulation of the Human Glycome
